Organism: Homo sapiens

## Subunits
DNA damage-inducible transcript 3 protein (DDIT3, UniProt P35638). Multifunctional transcription factor in ER stress response. Plays an essential role in the response to a wide variety of cell stresses and induces cell cycle arrest and apoptosis in response to ER stress. Plays a dual role both as an inhibitor of CCAAT/enhancer-binding protein (C/EBP) function and as an activator of other genes. Acts as a dominant-negative regulator of C/EBP-induced transcription: dimerizes with members of the C/EBP family, impairs their association with C/EBP binding sites in the promoter regions, and inhibits the expression of C/EBP regulated genes. Positively regulates the transcription of TRIB3, IL6, IL8, IL23, TNFRSF10B/DR5, PPP1R15A/GADD34, BBC3/PUMA, BCL2L11/BIM and ERO1L. Negatively regulates; expression of BCL2 and MYOD1, ATF4-dependent transcriptional activation of asparagine synthetase (ASNS), CEBPA-dependent transcriptional activation of hepcidin (HAMP) and CEBPB-mediated expression of peroxisome proliferator-activated receptor gamma (PPARG). Inhibits the canonical Wnt signaling pathway by binding to TCF7L2/TCF4, impairing its DNA-binding properties and repressing its transcriptional activity. Plays a regulatory role in the inflammatory response through the induction of caspase-11 (CASP4/CASP11) which induces the activation of caspase-1 (CASP1) and both these caspases increase the activation of pro-IL1B to mature IL1B which is involved in the inflammatory response.
Tribbles homolog 3 (TRIB3, UniProt Q96RU7). Disrupts insulin signaling by binding directly to Akt kinases and blocking their activation. May bind directly to and mask the 'Thr-308' phosphorylation site in AKT1. Binds to ATF4 and inhibits its transcriptional activation activity. Interacts with the NF-kappa-B transactivator p65 RELA and inhibits its phosphorylation and thus its transcriptional activation activity. Interacts with MAPK kinases and regulates activation of MAP kinases. May play a role in programmed neuronal cell death but does not appear to affect non-neuronal cells. Does not display kinase activity. Inhibits the transcriptional activity of DDIT3/CHOP and is involved in DDIT3/CHOP-dependent cell death during ER stress. Can inhibit APOBEC3A editing of nuclear DNA.

Enzyme or complex: TRIB3-DDIT3 complex